Relations of Homo sapiens WEE1 in Comparative Toxicogenomics Database, through Pathway Commons
Gene-to-gene relations here were derived automatically, often by joining two papers through a shared chemical. They need not mean that one gene acts on the other.

WEE1 has its expression controlled by CYP3A4 [PMID 33884520]; GNAQ [PMID 26397223]; MIR625; NOG [PMID 27188386]; PPARA [PMID 19710929]; TP53 [PMID 15016801].
WEE1 has its state changed by PTEN [PMID 22730174].
WEE1 is affected by (-)-demecolcine [PMID 23649840]; 2-methylcholine [PMID 21179406]; 3-methylcholanthrene [PMID 20348232]; 5-fluorouracil; Arsenic Trioxide [PMID 18088464, 22730174]; Copper [PMID 30911355]; Delta(9)-tetrahydrocannabinol [PMID 16818634]; FR900359 [PMID 37730182]; GW 4064 [PMID 31437187]; Lactic Acid [PMID 30851411]; Licochalcone A [PMID 30055311]; N(alpha)-methyl-L-tryptophan [PMID 31054353]; N-methyl-4-phenylpyridinium; Polystyrenes [PMID 25102311]; Resveratrol [PMID 23522185]; U0126 [PMID 12710931]; Vincristine [PMID 23649840]; Zinc deficiency [PMID 18593933]; acrolein [PMID 26719373]; aflatoxin B1 [PMID 27153756, 30157460]; all-trans-retinoic acid [PMID 15498508, 33167477]; aristolochic acid A [PMID 33212167]; atrazine [PMID 22378314]; benzo[a]pyrene [PMID 21632981]; benzo[a]pyrene diol epoxide I [PMID 20018196, 20382639].
WEE1 is affected by bisphenol A [PMID 21277958, 29275510, 31601247, 34947998]; bortezomib [PMID 20367638]; cadmium atom [PMID 24376830]; cannabidiol [PMID 36519830]; casticin [PMID 29098808]; chelator [PMID 30911355]; cisplatin [PMID 27392435]; copper(II) sulfate [PMID 19549813]; coumarin [PMID 35688186]; cyclosporin A [PMID 25562108]; diazinon [PMID 22964155]; diethylstilbestrol [PMID 36621641]; dioscin [PMID 29990575]; dorsomorphin [PMID 27188386]; doxorubicin [PMID 20826841]; ellagic acid [PMID 23554011]; entinostat [PMID 34665271]; leflunomide [PMID 28988120]; methylmercury chloride [PMID 26272509, 27188386, 28001369]; morin [PMID 28689916]; ochratoxin A [PMID 30763683]; ozone [PMID 35430440]; paracetamol [PMID 22230336]; perfluorononanoic acid [PMID 32588087]; pirinixic acid [PMID 19710929].
WEE1 is affected by quercetin [PMID 16280456, 23727915]; quizartinib [PMID 34665271]; romidepsin [PMID 34665271]; selinexor [PMID 37899423]; sunitinib [PMID 31533062]; tamibarotene [PMID 15498508]; temozolomide [PMID 23522185]; tert-butyl hydroperoxide [PMID 15336504]; thapsigargin [PMID 22378314]; trichostatin A [PMID 28542535]; troglitazone [PMID 19140230]; tunicamycin [PMID 22378314]; valproic acid [PMID 17963808, 25064622, 25979313, 28001369, 29154799].
WEE1 is in a complex with AHR.